EC 2.7.1.95: kanamycin kinase (BRENDA)
Reaction: ATP + kanamycin = ADP + kanamycin 3'-phosphate
Class: Transferases > Transferring phosphorus-containing groups > Phosphotransferases with an alcohol group as acceptor
Synonyms: aminoglycoside phosphotransferase 3'-IIIa, i.e. APH3'-IIIa, aminoglycoside phosphotransferase VIII, APH, aph(3'')-IIIa, kinase, kanamycin (phosphorylating), Neo, neomycin phosphotransferase, neomycin-kanamycin phosphotransferase, NPT

Protein in Escherichia coli: R-factor strain JR35 [Ozanne 1969]; pKm2-transformed C-600 cells [Reiss 1984]; strains JR35/W677, JR39/W677, JR66/W677, neomycin phosphotransferase II, ML1629, neomycin phosphotransferase I [Haas 1975]; Escherichia coli strain transformed with plasmid encoding kanamycin kinase, higher antibiotica resistance in bacteria cultvated in the presence of putrescine [Nastri 1996]; studied in [McKay 1996, dos Santos 2000, Rashid 2000, Van Houdt 2000, Kromer 1998, Das 2020, Numata 2016]
Reaction and mechanism in Escherichia coli: ATP + kanamycin = ADP + kanamycin 3'-phosphate (isoenzyme APH3'-IIIa follows a Theorell-Chance mechanism) [McKay 1996]
Natural substrates and products in Escherichia coli: ATP + kanamycin -> ADP + kanamycin 3'-phosphate [Das 2020, Numata 2016]
Substrates and products in Escherichia coli: ATP + kanamycin -> ADP + kanamycin 3'-phosphate [Ozanne 1969, Reiss 1984, Nastri 1996]; ATP + neomycin -> ADP + neomyin phosphate [Ozanne 1969]; ATP + kanamycin -> ADP + kanamycin 3'-phosphate (specific for ATP) [Haas 1975]; ATP + kanamycin <=> ADP + kanamycin 3'-phosphate (isoenzyme APH3'-IIIa) [McKay 1996]
Metals and ions in Escherichia coli: Mg2+ (required for activity) [Ozanne 1969, Haas 1975]
Inhibitors (-) in Escherichia coli: Gentamicin 1a (with neomycin as substrate, no inhibition in E. coli strain JR66/W677 or Pseudomonas aeruginosa strain Ps49) [Haas 1975]; tobramycin [Haas 1975]
KM in Escherichia coli: 0.004 mM for kanamycin A (pH 6.5, 37°C, isoenzyme APH3'-IIIa) [McKay 1996]; 0.013 mM for kanamycin A (pH 7.5, 37°C, isoenzyme APH3'-IIIa) [McKay 1996]; 0.022 mM for ADP (pH 7.5, 37°C, isoenzyme APH3'-IIIa) [McKay 1996]; 0.028 mM for ATP (pH 7.5, 37°C, isoenzyme APH3'-IIIa) [McKay 1996]; 1.32 mM for 3'-phosphokanamycin (pH 7.5, 37°C, isoenzyme APH3'-IIIa) [McKay 1996]
kcat in Escherichia coli: 0.11 s-1 for ATP (pH 7.5, 37°C, isoenzyme APH3'-IIIa) [McKay 1996]; 1.76 s-1 for ATP (pH 7.5, 37°C, isoenzyme APH3'-IIIa) [McKay 1996]; 1.79 s-1 for kanamycin A (pH 7.5, 37°C, isoenzyme APH3'-IIIa) [McKay 1996]
Function in Escherichia coli: physiological function (introduction of neomycin phosphotransferase II protein into apple leaves to confer kanamycin resistance) [Numata 2016]
Localisation in Escherichia coli: periplasm [Ozanne 1969]
Subunits in Escherichia coli: x * 32300, His-tagged enzyme, SDS-PAGE [Numata 2016]
pH optimum in Escherichia coli: 5.5-8 (broad, no marked optimum) [Haas 1975]
Temperature optimum in Escherichia coli: 20 °C (assay at) [Reiss 1984]; 35-37 °C (assay at) [Haas 1975]
Thermal stability in Escherichia coli: 45 °C (strain ML1629, 5 min, inactivation) [Haas 1975]
Stability in Escherichia coli: ammonium chloride or neomycin B stabilizes, E. coli JR39 enzyme [Haas 1975]; dithiothreitol stabilizes and restores activity of denatured enzyme [Haas 1975]
Cloning in Escherichia coli: expressed in COS-1 cells [Reiss 1984]; overexpression of aminoglycoside phosphotransferase-IIIa, i.e. APH3'-IIIa in Escherichia coli [McKay 1996]; expression of neoR gene in Trypanosoma cruzi [dos Santos 2000]; expression of kanaR gene in Escherichia coli Escherichia coli [Rashid 2000]; expression of neomycin phosphotransferase II in Nicotiana tobacco [Van Houdt 2000]; expression of neomycin phosphotransferase II-glycophorin A fusion protein in Escherichia coli and CHO cells Escherichia coli [Kromer 1998]; expressed in Cicer arietinum (chickpea) [Das 2020]; expressed in leaves of JM1 apple (Malus prunifolia cultivar Seishi x Malus pumila paradisiaca cultivar M.9) [Numata 2016]
Purification in Escherichia coli: Ni-NTA column chromatography [Numata 2016]
Names used in Escherichia coli: aminoglycoside phosphotransferase 3'-IIIa, i.e. APH3'-IIIa [McKay 1996]; amino-glycoside-3-phosphotransferase II [Das 2020]; APH(3')II [Das 2020]; neomycin phosphotransferase-II [Das 2020]; NPT-II [Das 2020]; neomycin phosphotransferase II [Numata 2016]; NPTII [Numata 2016]

Protein in Enterococcus faecalis: aphA (P0A3Y5) [Leban 2017]
Natural substrates and products in Enterococcus faecalis: ATP + kanamycin -> ADP + kanamycin 3'-phosphate [Leban 2017]
Substrates and products in Enterococcus faecalis: enzyme assay with coupling the release of ADP to a pyruvate kinase/lactate dehydrogenase reaction [Leban 2017]
Cofactors in Enterococcus faecalis: ATP [Leban 2017]
Metals and ions in Enterococcus faecalis: Mg2+ (required) [Leban 2017]
Inhibitors (-) in Enterococcus faecalis: identification os specific inhibitors of APHs that can restore bacterial susceptibility to aminoglycosides, screening of the Zinc database for search for allosteric inhibitors that bind to small cavities of the protein and block the enzyme function by perturbing its dynamics, docking study usig the crystal structure of the enzyme (PDB ID 1L8T) with removed aminoglycoside substrate, overview. The two interactions with side chain of Arg211 and backbones of Leu209 and Gly210 are shown to play an essential role in the inhibition of APH. No inhibition by ZINC20785546, ZINC20737652, ZINC40455179, ZINC6751595, ZINC14746000, ZINC36589946, and ZINC22357542 [Leban 2017]; ZINC05277506 [Leban 2017]; ZINC08981682 (7% inhibition at 0.5 mM) [Leban 2017]; ZINC1143187 (12% inhibition at 0.5 mM) [Leban 2017]; ZINC12636347 (37% inhibition at 0.5 mM) [Leban 2017]; ZINC13001089 [Leban 2017]; ZINC13001091 (7% inhibition at 0.5 mM) [Leban 2017]; ZINC13236811 (43% inhibition at 0.5 mM, 43% inhibition of APH(3')-IIIa, ZINC13236811 acts again as a non-competitive inhibitor towards ATP and kanamycin A) [Leban 2017]; ZINC13572054 (37% inhibition at 0.5 mM) [Leban 2017]; ZINC1792615 (8% inhibition at 0.5 mM) [Leban 2017]; ZINC22406103 (20% inhibition at 0.5 mM) [Leban 2017]; ZINC36046879 [Leban 2017]; ZINC52627502 [Leban 2017]; ZINC8790387 (79% inhibition at 0.5 mM, competitive inhibitor of APH(3')-IIIa towards ATP, and non-competitive inhibitor towards kanamycin A. The inhibitor may bind to a different location, presumably closer to the nucleotide binding pocket without interfering with the aminoglycoside site) [Leban 2017]; ZINC8981627 (3% inhibition at 0.5 mM) [Leban 2017]
Ki in Enterococcus faecalis: 0.009 mM for ZINC8790387 (pH 7.5, 25°C, recombinant enzyme, versus ATP) [Leban 2017]; 0.055 mM for ZINC8790387 (pH 7.5, 25°C, recombinant enzyme, versus kanamycin) [Leban 2017]; 0.075 mM for ZINC13236811 (pH 7.5, 25°C, recombinant enzyme, versus ATP) [Leban 2017]; 0.076 mM for ZINC13236811 (pH 7.5, 25°C, recombinant enzyme, versus kanamycin) [Leban 2017]
KM in Enterococcus faecalis: steady-state kinetics [Leban 2017]
Variants in Enterococcus faecalis: R211A (site-directed mutagenesis) [Leban 2017]
pH optimum in Enterococcus faecalis: 7.5 (assay at) [Leban 2017]
Temperature optimum in Enterococcus faecalis: 25 °C (assay at) [Leban 2017]
Cloning in Enterococcus faecalis: gene aphA, recombinant expression of wild-type and mutant enzymes in Escherichia coli strain BL21(DE3) [Leban 2017]
Names used in Enterococcus faecalis: aminoglycoside 3'-phosphotransferase (UniProt) [Leban 2017]; aminoglycoside phosphotransferase [Leban 2017]; APH [Leban 2017]; APH(3')-IIIa [Leban 2017]; AphA [Leban 2017]

Protein in Pseudomonas aeruginosa: ten strains: H1-H9 and A3 [Doi 1968a]; neomycin phosphotransferase II [Haas 1975]
Substrates and products in Pseudomonas aeruginosa: ATP + kanamycin -> ADP + kanamycin 3'-phosphate (specific for ATP) [Doi 1968a, Haas 1975]; ATP + kanamycin -> ADP + kanamycin 3'-phosphate (no activity with ADP) [Doi 1968a]; ATP + kanamycin -> ADP + kanamycin 3'-phosphate (phosphorylates the C-3 hydroxyl group of 6-amino-6-deoxy-D-glucose moiety of kanamycin B or C) [Doi 1968a]; ATP + kanamycin -> ADP + kanamycin 3'-phosphate (no activity with streptomycin) [Doi 1968a]; ATP + neamine -> ADP + neamine phosphate [Doi 1968a]; ATP + neomycin -> ADP + neomyin phosphate [Doi 1968a]; ATP + paromomycin -> ADP + paromomycin phosphate [Doi 1968a]
Metals and ions in Pseudomonas aeruginosa: Mg2+ (activation) [Doi 1968a]; Co2+ (activation at 1 mM, can replace Mg2+) [Haas 1975]; Mg2+ [Haas 1975]; Mn2+ (activation at 1 mM, can replace Mg2+) [Haas 1975]; Zn2+ (activation at 1 mM, can replace Mg2+) [Haas 1975]
Inhibitors (-) in Pseudomonas aeruginosa: Gentamicin 1a (with neomycin as substrate, no inhibition in E. coli strain JR66/W677 or Pseudomonas aeruginosa strain Ps49) [Haas 1975]; tobramycin [Haas 1975]
KM in Pseudomonas aeruginosa: 0.3 mM for kanamycin (pH 7.5, 35°C) [Haas 1975]
Localisation in Pseudomonas aeruginosa: soluble [Doi 1968a]
pH optimum in Pseudomonas aeruginosa: 5.5-8 (broad, no marked optimum) [Haas 1975]; 7.5 (with kanamycin) [Haas 1975]
pH range in Pseudomonas aeruginosa: 6.5-8 (approx. half-maximal activity at pH 6.5 and pH 8.0) [Doi 1968a]
Temperature optimum in Pseudomonas aeruginosa: 35-37 °C (assay at) [Doi 1968a, Haas 1975]
pH stability in Pseudomonas aeruginosa: 7.5-9 (stable) [Haas 1975]
Thermal stability in Pseudomonas aeruginosa: 55 °C (strain H-9, 20 min stable) [Haas 1975]; 65 °C (strain H-9, 5 min stable) [Haas 1975]; 75 °C (strain H-9, inactivation) [Haas 1975]
Stability in Pseudomonas aeruginosa: dithiothreitol stabilizes and restores activity of denatured enzyme [Haas 1975]
Purification in Pseudomonas aeruginosa: ammonium sulfate, Sephadex G 50, Sephadex G 100, partial purification [Doi 1968a]

Protein in Staphylococcus aureus: drug-resistant strain B295; multiple drug-resistant strain B294 [Doi 1968b]; multiple drug-resistant strain B294 [Haas 1975]
Substrates and products in Staphylococcus aureus: ATP + kanamycin -> ADP + kanamycin 3'-phosphate (no activity with streptomycin) [Doi 1968b]; ATP + neomycin -> ADP + neomyin phosphate [Doi 1968b]; ATP + kanamycin -> ADP + kanamycin 3'-phosphate (specific for ATP) [Haas 1975]
Inhibitors (-) in Staphylococcus aureus: kanamycin (substrate inhibition at 2 mM) [Haas 1975]; tobramycin [Haas 1975]
pH optimum in Staphylococcus aureus: 7-7.5 [Doi 1968b, Haas 1975]
pH range in Staphylococcus aureus: 6-8 (approx. half-maximal activity at pH 6.0 and pH 8.0) [Doi 1968b]
Temperature optimum in Staphylococcus aureus: 35-37 °C (assay at) [Doi 1968b, Haas 1975]
Stability in Staphylococcus aureus: dithiothreitol stabilizes and restores activity of denatured enzyme [Haas 1975]

Protein in Enterococcus casseliflavus: studied in [Shakya 2010]
Substrates and products in Enterococcus casseliflavus: ATP + neomycin -> ADP + neomycin 3'-phosphate [Shakya 2010]; under physiologic concentrationsof NTPs, enzyme exclusively uses ATP [Shakya 2010]
Inhibitors (-) in Enterococcus casseliflavus: Adenylyl imidodiphosphate [Shakya 2010]; not inhibitory: guanylyl imidodiphosphate [Shakya 2010]
Ki in Enterococcus casseliflavus: 0.0142 mM for Adenylyl imidodiphosphate (pH 7.5, 37°C) [Shakya 2010]
KM in Enterococcus casseliflavus: 0.0106 mM for ATP (pH 7.5, 37°C) [Shakya 2010]
kcat in Enterococcus casseliflavus: 1.59 s-1 for ATP (pH 7.5, 37°C) [Shakya 2010]
kcat/KM in Enterococcus casseliflavus: 150 mM-1 s-1 for ATP (pH 7.5, 37°C) [Shakya 2010]
Application in Enterococcus casseliflavus: analysis (competitive assay that mimics in vivo nucleotide triphosphate concentrations and usage by the enzyme. Downstream analysis of reaction products by high-performance liquid chromatography enables the determination of partitioning of phosphate flux from nucleotide triphosphate donors to antibiotics) [Shakya 2010]
Names used in Enterococcus casseliflavus: aph(3'')-IIIa [Shakya 2010]

Protein in Streptomyces rimosus: studied in [Elizarov 2012]
Post-translational modification in Streptomyces rimosus: phosphoprotein (residue Ser146 in the activation loop of the enzyme is the key site for Ca2+-dependent phosphorylation of isoform APHVIII. The Ser146 modification leads to a 6-7-fold increase in the kanamycin kinase activity of APHVII) [Elizarov 2012]
Variants in Streptomyces rimosus: S146A (19% of the activity of phosphorylated wild-type, 90% of the activity of unphosphorylated wild-type, in presence of Ca2+) [Elizarov 2012]; S146A/S160A (17% of the activity of phosphorylated wild-type, 85% of the activity of unphosphorylated wild-type, in presence of Ca2+) [Elizarov 2012]; S146A/S160A/S215A (17% of the activity of phosphorylated wild-type, 60% of the activity of unphosphorylated wild-type, in presence of Ca2+) [Elizarov 2012]; S215A (88% of the activity of phosphorylated wild-type, 67% of the activity of unphosphorylated wild-type, in presence of Ca2+) [Elizarov 2012]; S95A/S160A (82% of the activity of phosphorylated wild-type, 95% of the activity of unphosphorylated wild-type, in presence of Ca2+) [Elizarov 2012]
Names used in Streptomyces rimosus: aminoglycoside phosphotransferase VIII [Elizarov 2012]; APH [Elizarov 2012]

Protein in Mus musculus: studied in [Reiss 1984, Wang 2006]
Substrates and products in Mus musculus: ATP + kanamycin -> ADP + kanamycin 3'-phosphate [Reiss 1984]
Source tissue in Mus musculus: NIH-3T3 cell (transformed with pAG60) [Reiss 1984]; prostate epithelium cell line [Wang 2006]
Temperature optimum in Mus musculus: 20 °C (assay at) [Reiss 1984]
Names used in Mus musculus: Neo [Wang 2006]; neomycin phosphotransferase [Wang 2006]

Protein in Homo sapiens: studied in [Heng 2005]
Natural substrates and products in Homo sapiens: ATP + neomycin -> ADP + neomycin 3'-phosphate [Heng 2005]
Substrates and products in Homo sapiens: ATP + neomycin -> ADP + neomycin 3'-phosphate (i.e. G418, specific inactivation of the antibiotic) [Heng 2005]
Cofactors in Homo sapiens: ATP [Heng 2005]
Application in Homo sapiens: medicine (the enzyme can be used in immunoliposome-mediated delivery for the lineage-specific selection of differentiated/committed stem cell progenies for transplantation, method development and evaluation, potential advantages over transfection with marker genes, fluorescence-activated and magnetic affinity cell-sorting, overview) [Heng 2005]
Names used in Homo sapiens: neomycin phosphotransferase [Heng 2005]; NPT [Heng 2005]

Protein in Platyrrhini: studied in [Reiss 1984]
Substrates and products in Platyrrhini: ATP + kanamycin -> ADP + kanamycin 3'-phosphate [Reiss 1984]
Temperature optimum in Platyrrhini: 20 °C (assay at) [Reiss 1984]

Protein in Pseudomonas aeruginosa Ps49: neomycin phosphotransferase II [Haas 1975]
Substrates and products in Pseudomonas aeruginosa Ps49: ATP + kanamycin -> ADP + kanamycin 3'-phosphate (specific for ATP) [Haas 1975]

Protein in Streptomyces rimosus ATCC 10970: studied in [Elizarov 2012]

References:
[Doi 1968a] Doi, O.; Ogura, M.; Tanaka, N.; Umezawa, H. Inactivation of kanamycin, neomycin, and streptomycin by enzymes obtained in cells of Pseudomonas aeruginoa (1968), Appl. Microbiol., 16, 1276-1281.
[Doi 1968b] Doi, O.; Miyamoto, M.; Tanaka, N.; Umezawa, H. Inactivation and phosphorylation of kanamycin by drug-resistant Staphylococcus aureus (1968), Appl. Microbiol., 16, 1282-1284.
[Ozanne 1969] Ozanne, B.; Benveniste, R.; Tipper, D.; Davies, J. Aminoglycoside antibiotics: inactivation by phosphorylation in Escherichia coli carrying R factors (1969), J. Bacteriol., 100, 1144-1146.
[Reiss 1984] Reiss, B.; Sprengel, R.; Will, H.; Schaller, H. A new sensitive method for qualitative and quantitative assay of neomycin phosphotransferase in crude cell extracts (1984), Gene, 30, 211-218.
[Haas 1975] Haas, M.J.; Dowding, J.E. Aminoglycoside-modifying enzymes (1975), Methods Enzymol., 43, 611-627.
[Nastri 1996] Nastri, H.G.; Algranati, I.D. Effect of polyamines on plasmid-mediated kanamycin resistance and kanamycin phosphotransferase gene expression in Escherichia coli (1996), Cell. Mol. Biol., 42, 711-717.
[McKay 1996] McKay, G.A.; Wright, G.D. Catalytic mechanism of enterococcal kanamycin kinase (APH(3')-IIIa): viscosity, thio, and solvent isotope effects support a Theorell-Chance mechanism (1996), Biochemistry, 35, 8680-8685.
[dos Santos 2000] dos Santos, W.G.; Buck, G.A. Simultaneous stable expression of neomycin phosphotransferase and green fluorescence protein genes in Trypanosoma cruzi (2000), J. Parasitol., 86, 1281-1288.
[Rashid 2000] Rashid, M.B.; Mensa-Wilmot, K. Novel kanamycin/neomycin phosphotransferase cassette increases transformation efficiency in E. coli (2000), Biotechniques, 28, 90-94.
[Van Houdt 2000] Van Houdt, H.; Kovarik, A.; Van Montagu, M.; Depicker, A. Cross-talk between posttranscriptionally silenced neomycin phosphotransferase II transgenes (2000), FEBS Lett., 467, 41-46.
[Kromer 1998] Kromer, W.J.; Bailey, J.E. Expression of the membrane protein glycophorin A as a fusion with the antibiotic resistance protein neomycin phosphotransferase II (1998), Biotechnol. Bioeng., 57, 238-244.
[Heng 2005] Heng, B.C.; Cao, T. Immunoliposome-mediated delivery of neomycin phosphotransferase for the lineage-specific selection of differentiated/committed stem cell progenies: potential advantages over transfection with marker genes, fluorescence-activated and magnetic affinity cell-sorting (2005), Med. Hypotheses, 65, 334-336.
[Wang 2006] Wang, Y.; Kasper, S.; Yuan, J.; Jin, R.J.; Zhang, J.; Ishii, K.; Wills, M.L.; Hayward, S.W.; Matusik, R.J. Androgen-dependent prostate epithelial cell selection by targeting ARR2PBneo to the LPB-tag model of prostate cancer (2006), Lab. Invest., 86, 1074-1088.
[Shakya 2010] Shakya, T.; Wright, G.D. Nucleotide selectivity of antibiotic kinases (2010), Antimicrob. Agents Chemother., 54, 1909-1913.
[Elizarov 2012] Elizarov, S.M.; Alekseeva, M.G.; Novikov, F.N.; Chilov, G.G.; Maslov, D.A.; Shtil, A.A.; Danilenko, V.N. Identification of phosphorylation sites in aminoglycoside phosphotransferase VIII from Streptomyces rimosus (2012), Biochemistry (Moscow), 77, 1258-1265.
[Leban 2017] Leban, N.; Kaplan, E.; Chaloin, L.; Godreuil, S.; Lionne, C. Kinetic characterization and molecular docking of novel allosteric inhibitors of aminoglycoside phosphotransferases (2017), Biochim. Biophys. Acta, 1861, 3464-3473 .
[Das 2020] Das, A.; Shukla, A.; Thakur, S.; Rathore, M.; Singh, Narendra Estimation of neomycin phosphotransferase-II (NPT-II) protein in vegetative and reproductive tissues of transgenic chickpea (Cicer arietinum L.) and biosafety perspectives (2020), J. Plant Biochem. Biotechnol., 29, 568-570 .
[Numata 2016] Numata, K.; Horii, Y.; Motoda, Y.; Hirai, N.; Nishitani, C.; Watanabe, S.; Kigawa, T.; Kodama, Y. Direct introduction of neomycin phosphotransferase II protein into apple leaves to confer kanamycin resistance (2016), Plant Biotechnol., 33, 403-407 .